Ribavirin
Chlorocebus aethiops, Comparative Toxicogenomics Database, MeSH D012254

Effects on cell and tissue processes:
- Ribavirin results in decreased cellular metabolic process, in Vero Cells (PMID 15074711)
- Ribavirin results in decreased viral genome replication, in Vero Cells (PMID 15074711)
- Ribavirin results in decreased viral RNA genome replication, in Vero Cells (PMID 27303697)
